unc119.2 (ZFIN:ZDB-GENE-030131-7635)
GO-CAM causal activity model. Organism: Danio rerio.

Annotated activities:
- unc119c acts causally upstream of or within optomotor response [mutant phenotype: PMID 27079236]
- unc119c acts causally upstream of or within regulation of axon extension involved in axon guidance [genetic interaction: PMID 23749482]